Indirubin E804
Homo sapiens, Comparative Toxicogenomics Database, MeSH C509867

Indirubin E804 results in decreased expression of mRNA:
- CCL2, CCL20, CD274, CSF2, CSF3, CTLA4, CXCL12, CXCL5, CXCL8, EGF, EGFR, HLA-A, HLA-B, IFNG, IGF1, IL10, IL12A, IL12B, IL13, IL15, IL1A, IL1B, IL2, IL6, PDCD1, STAT3, TGFB1, TLR2, TLR3, TLR4 (PMID 31505164)

Indirubin E804 results in increased expression of mRNA:
- CYP1A1, CYP1B1 (PMID 29209748)
- IL23A, PTGS2 (PMID 31505164)

Indirubin E804 affects the expression of mRNA:
- IDO1, IL4, NOS2, TNF (PMID 31505164)

Indirubin E804 results in decreased secretion of protein:
- IL6, VEGFA (PMID 31505164)

Indirubin E804 results in increased expression of protein:
- CYP1A1 (PMID 29209748)

Interactions in context:
- [6,2',4'-trimethoxyflavone co-treated with Indirubin E804] results in decreased expression of CCL2 mRNA (PMID 31505164)
- [6,2',4'-trimethoxyflavone co-treated with Indirubin E804] results in increased expression of CCL20 mRNA (PMID 31505164)
- [6,2',4'-trimethoxyflavone co-treated with Indirubin E804] affects the expression of CSF3 mRNA (PMID 31505164)
- [6,2',4'-trimethoxyflavone co-treated with Indirubin E804] results in decreased expression of CTLA4 mRNA (PMID 31505164)
- [6,2',4'-trimethoxyflavone co-treated with Indirubin E804] results in decreased expression of CXCL12 mRNA (PMID 31505164)
- [6,2',4'-trimethoxyflavone co-treated with Indirubin E804] results in decreased expression of CXCL5 mRNA (PMID 31505164)
- 6,2',4'-trimethoxyflavone inhibits the reaction [Indirubin E804 results in increased expression of CYP1B1 mRNA] (PMID 31505164)
- [6,2',4'-trimethoxyflavone co-treated with Indirubin E804] affects the expression of EGF mRNA (PMID 31505164)
- [6,2',4'-trimethoxyflavone co-treated with Indirubin E804] results in decreased expression of EGFR mRNA (PMID 31505164)
- [6,2',4'-trimethoxyflavone co-treated with Indirubin E804] results in decreased expression of HLA-A mRNA (PMID 31505164)
- [6,2',4'-trimethoxyflavone co-treated with Indirubin E804] results in decreased expression of HLA-B mRNA (PMID 31505164)
- [6,2',4'-trimethoxyflavone co-treated with Indirubin E804] affects the expression of IDO1 mRNA (PMID 31505164)
- [6,2',4'-trimethoxyflavone co-treated with Indirubin E804] results in decreased expression of IFNG mRNA (PMID 31505164)
- [6,2',4'-trimethoxyflavone co-treated with Indirubin E804] affects the expression of IGF1 mRNA (PMID 31505164)
- [6,2',4'-trimethoxyflavone co-treated with Indirubin E804] results in decreased expression of IL10 mRNA (PMID 31505164)
- [6,2',4'-trimethoxyflavone co-treated with Indirubin E804] results in increased expression of IL12A mRNA (PMID 31505164)
- [6,2',4'-trimethoxyflavone co-treated with Indirubin E804] results in increased expression of IL12B mRNA (PMID 31505164)
- [6,2',4'-trimethoxyflavone co-treated with Indirubin E804] results in decreased expression of IL13 mRNA (PMID 31505164)
- [6,2',4'-trimethoxyflavone co-treated with Indirubin E804] results in decreased expression of IL15 mRNA (PMID 31505164)
- [6,2',4'-trimethoxyflavone co-treated with Indirubin E804] results in decreased expression of IL1A mRNA (PMID 31505164)
- [6,2',4'-trimethoxyflavone co-treated with Indirubin E804] results in increased expression of IL1B mRNA (PMID 31505164)
- [6,2',4'-trimethoxyflavone co-treated with Indirubin E804] results in decreased expression of IL2 mRNA (PMID 31505164)
- [6,2',4'-trimethoxyflavone co-treated with Indirubin E804] affects the expression of IL23A mRNA (PMID 31505164)
- [6,2',4'-trimethoxyflavone co-treated with Indirubin E804] results in increased expression of IL4 mRNA (PMID 31505164)
- [6,2',4'-trimethoxyflavone co-treated with Indirubin E804] results in decreased secretion of IL6 protein (PMID 31505164)
- [6,2',4'-trimethoxyflavone co-treated with Indirubin E804] results in increased expression of IL6 mRNA (PMID 31505164)
- [6,2',4'-trimethoxyflavone co-treated with Indirubin E804] results in increased expression of NOS2 mRNA (PMID 31505164)
- [6,2',4'-trimethoxyflavone co-treated with Indirubin E804] results in decreased expression of PTGS2 mRNA (PMID 31505164)
- [6,2',4'-trimethoxyflavone co-treated with Indirubin E804] results in decreased expression of STAT3 mRNA (PMID 31505164)
- [6,2',4'-trimethoxyflavone co-treated with Indirubin E804] results in increased expression of TGFB1 mRNA (PMID 31505164)
- [6,2',4'-trimethoxyflavone co-treated with Indirubin E804] results in decreased expression of TLR2 mRNA (PMID 31505164)
- [6,2',4'-trimethoxyflavone co-treated with Indirubin E804] affects the expression of TLR3 mRNA (PMID 31505164)
- [6,2',4'-trimethoxyflavone co-treated with Indirubin E804] results in decreased expression of TLR4 mRNA (PMID 31505164)
- [6,2',4'-trimethoxyflavone co-treated with Indirubin E804] results in increased expression of TNF mRNA (PMID 31505164)
- [6,2',4'-trimethoxyflavone co-treated with Indirubin E804] affects the secretion of VEGFA protein (PMID 31505164)
